SUF5 (SGD:S000006573)
Organism: Saccharomyces cerevisiae S288C
Type: Gene Ontology causal activity model

Annotated activities:
- SUF5 acts in translational elongation [curator inference: PMID 9023104]
- SUF5 has triplet codon-amino acid adaptor activity [match to sequence model: PMID 9023104]
Other statements:
- SUF5 (located in cytosol) [curator inference: PMID 9023104]